Caption: . (A) Reaction catalyzed by FgaPT2 in the biosynthetic pathway of fumigaclavine C. (B) Previously known FgaPT2 catalyzed alkylation reaction using unnatural alkyl-pyrophosphate donors., The regio-chemistry of the alkyl group transfer on l-tryptophan has been labelled in red.
Paper: FgaPT2, a biocatalytic tool for alkyl-diversification of indole natural products †Electronic supplementary information (ESI) available: These include HPLC chromatograms, HRMS, NMR table, and NMR spectra for all new compounds. See DOI: 10.1039/c9md00177h . Chandrasekhar Bandari, et al. Medchemcomm. 2019 Aug 1;10(8):1465-1475. PMC6748273, F2
Pathway figure: FgaPT2, a biocatalytic tool for alkyl-diversification of indole natural products
